BAR-PH domain containing
Organism: Homo sapiens
Source: HGNC, mainclass

Members (16):
1. ACAP1, ACAP2, ACAP3, AGAP1, AGAP11, AGAP2, AGAP3, AGAP4, AGAP5, AGAP6, AGAP9, APPL1, APPL2, ASAP1, ASAP2, ASAP3